Hydrogen Sulfide Biosynthesis

ModelSEED biochemistry holds 8 reactions in this class.

Broader classes: Sulfur Compound Metabolism; Inorganic Nutrient Metabolism; Degradation/Utilization/Assimilation

Pathways whose reactions all fall in this class (2):
- hydrogen sulfide biosynthesis I (2 reactions)
- hydrogen sulfide biosynthesis II (mammalian) (6 reactions)